MNXR165486: 8-dimethylallylnaringenin 2'-hydroxylase

Reaction: reduced [NADPH--hemoprotein reductase] + sophoraflavanone B + O2 = oxidized [NADPH--hemoprotein reductase] + leachianone G + H2O
Not balanced or not checked.
Compounds:
- reduced [NADPH--hemoprotein reductase] (MNXM1090405; rheaG:11964)
- sophoraflavanone B (MNXM732931; chebi:50207), C20H20O5, charge 0, SMILES CC(C)=CCC1=C2O[C@H](C3=CC=C(O)C=C3)CC(=O)C2=C(O)C=C1O
- O2 (MNXM735438; chebi:15379), O2, charge 0, SMILES O=O
- oxidized [NADPH--hemoprotein reductase] (MNXM1090406; rheaG:11965)
- leachianone G (MNXM2250; chebi:50208), C20H20O6, charge 0, SMILES CC(C)=CCC1=C2O[C@H](C3=CC=C(O)C=C3O)CC(=O)C2=C(O)C=C1O
- H2O (WATER; mnx:WATER), H2O, charge 0, SMILES [H]O[H]
EC numbers: 1.14.14.142 (8-dimethylallylnaringenin 2'-hydroxylase)

The same reaction in each source database:
- Rhea 11732: sophoraflavanone B + reduced [NADPH--hemoprotein reductase] + O2 = leachianone G + oxidized [NADPH--hemoprotein reductase] + H2O + H(+)
